Neuralgia, Perineal
Organism: Homo sapiens
Source: DisGeNet, disease

Members (15):
- AGER, CACNA2D1, CXCR4, CYP17A1, GAL, GFRA1, GRM5, HMGB1, HTR2C, NTRK1, OPRM1, SCN10A, SCN9A, TAC1, TNF